Suppression, IL-2 and IL-4 production leads to Impairment, T-cell dependent antibody response
Key event relationship 1510, AOP-Wiki
Upstream event: Suppression, IL-2 and IL-4 production
Downstream event: Impairment, T-cell dependent antibody response

Taxa (evidence): Homo sapiens (high), Mus musculus (high), cynomolgus monkey (high)
Life stages: All life stages (high)
Sex: Unspecific (high)

Part of:
- Inhibition of Calcineurin Activity Leading to Impaired T-Cell Dependent Antibody Response (AOP 154)

Description:
Interleukin (IL)-2 and IL-4 are produced and secreted by helper T cells and play important roles in the development of T-cell dependent antibody response (TDAR), both of which induces/enhances T cell dependent antibody production. IL-4 affects maturation and class switching of B cells as well as proliferation, IL-2 promotes differentiation of B cells through IL-2 receptors and stimulates the activated T cell into T cell called Th2 cell. Therefore, suppressed production of IL-2 and IL-4 impairs T cell dependent antibody production (Alberts et al. 2008).
T cells, B cells, and antigen-presenting cells such as dendritic cells are involved in inducing and developing of TDAR. Thus, changes in any of these immune cell populations can influence TDAR
T cell-derived cytokines play important roles in the development of TDAR. Among them, IL-2 promotes proliferation of B cells, and IL-4 affects maturation and class switching of B cells as well as proliferation, both of which induces/enhances T cell dependent antibody production.
Thus, suppressing the production of IL-2, IL-4, and other cytokines in T cells reduces stimulation of B cells including proliferation, activation, and class switching, and leading to impairment of TDAR. Therefore, suppressing the production of these B-cell-related cytokines appears to be the main factor in impairment of TDAR by inhibitors of T-cell–dependent-antibody production.

Biological plausibility:
Cyclosporin A (CsA) is known to be one of the calcineurin inhibitiors. CsA-treatment is reported to suppress the productions of IL-2 and IL-4 and result in the reduction of the productions of antigen-specific IgM and IgG in cynomolgus monkeys (Gaida K. 2015).
It is established that IL-2 stimulates B cells to proliferate through the surface IL-2 receptors and that IL-4 stimulates B cells to proliferate, to induce class switch, and to differentiate into plasma and memory cells.
Dupilumab is known as anti-IL-4/13 receptor (IL-4/13R) antibody. Dupilumab (Dupixent) reduces productions of immunoglobulin (Ig) E and antigen specific IgG1 in mice (Sanofi K.K. 2018). It suggests that the blocking of IL-4 signaling by anti-IL-4/13R antibody results in the decrease in T cell dependent antibody production.
Th2 cell produces cytokines including IL-4. Suplatast tosilate (IPD) is known as an inhibitor of the production of IL-4 and IL-5 from Th2 cells and reduces the production of antigen specific IgE in human cell culture and mice (Taiho Pharmaceutical 2013). These findings suggests that the reduction of IL-4 production by the inhibitor of Th2 cell cytokines results in reduced production of IgE and/or IgG1 through inhibitions of maturation, proliferation and class switching of B cells.
IL-2 binds to IL-2 receptor (IL-2R) and acts on T cell. CD25 is one of IL-2R. Basiliximab (Simulect) is known as anti-CD25 antibody. Basiliximab binds to IL-2R and blocks IL-2 signaling. Clinical transplantation study of basiliximab reveals decreases in rejections. On the other hand, basiliximab inhibits the activation of antigen specific T cells (Novartis Pharma 2016). They suggest that the blocking of IL-2 signaling by anti-IL-2R antibody results in decreased rejection through the inhibition of the activation of antigen specific T cell with reduced antibody production.
FK506 and CsA suppress mRNA expression levels of cytokines in T cells including IL-2 and IL-4 that stimulate proliferation of B cells as well as B cell activation and class switching (Heidt et al, 2010).
Several in vivo studies in rodents showed decreased TDAR by the treatment of FK506 (Kino et al. 1987b, Ulrich et al. 2004). In in vitro tests examining antibody production in blood samples obtained from blood-bank donors, peripheral blood mononuclear cells (PBMC) treated with FK506 and CsA suppressed the production of IgM and IgG antibodies to T-cell dependent antigens (Heidt et al, 2009).
T cells, B cells, and antigen-presenting cells such as dendritic cells are involved in inducing and developing of TDAR. Thus, changes in any of these immune cell populations can influence TDAR.
However, as for the suppression of humoral immunity induced by the inhibition of calcineurin (CN) phosphatase activity, calcineurin inhibitors (CNIs) do not affect B cells directly but rather indirectly through T cells. That is, FK506 and CsA are capable of inhibiting immunoglobulin production when B cells are cultured with non-pre-activated T cells, but FK506 and CsA fail to inhibit immunoglobulin levels when pre-activated T cells are used to stimulate B cells. Hence, the inhibition of B cell response by FK506 and CsA appears due solely to inhibition of T helper cells (Heidt et al, 2010).
Therefore, it is concluded that decreased amounts of IL-2 and IL-4 secreted from helper T cells is the main factor for suppression of TDAR induced by CN phosphatase inhibition.

Empirical evidence:
Empirical support of the suppression, IL-2 and IL-4 production leads to impairment, T-cell dependent antibody response is strong.
Rationale：
- Cynomolgus monkeys treated wth CsA at 50 mg/kg BID for 24 days suppression of IL-2, IL-4 and sheep red blood cell (SRBC)-specific IgM and IgG (Gaida K. 2015).
- In the allergen-induced pneumonia model in mice, dupilumab (anti-IL-4/13R antibody) reduced productions of IgE and antigen specific IgG1 at 25 mg/kg of twice weekly subcutaneous administration for 4weeks (Sanofi K.K. 2018).
- In mice immunized with dinitrophenyl antigen by i.p. injection, suplatast tosilate (an inhibitor of the production of cytokines on Th2 cell) reduced productions of antigen specific IgE at 10, 20, 50 and 100 mg/kg of oral administration for 5 days (Taiho Pharmaceutical 2013). In human cell culture immunized with Japanese cedar antigen, suplatast tosilate reduced productions of antigen specific IgE at the concentration of 10 μg/mL for 10 days (Taiho Pharmaceutical 2013).
- In the clinical study of renal transplantation, basiliximab decreased incidence of acute rejection at 20 mg/kg (Novartis Pharma 2016). In human T cell culture immunized with PPD, basiliximab reduced activation of antigen specific T cell at the concentration of 300 ng/mL (Novartis Pharma 2016).
- In CD3/phorbol 12-myristate-13-acetate-activated human T cells, FK506 suppressed production of IL-2, IL-4 and Interferon (IFN)-γ at the concentrations of 1.2 to 12.5 nM as well as inhibited expression of IL-2, IL-4 and IFN-γ mRNA at the concentrations of 10 nM. (Dumont et al. 1998).
- FK506 or CsA suppressed production of IL-2 in mouse mixed lymphocyte reaction (MLR) at 0.1 to 10 nM of FK506 and 10 to 100 nM of CsA as well as in human MLR at 0.1 to 10 nM of FK506 and 10 to 100 nM of CsA (Kino et al. 1987a).
- After 9-day culture of B cells and non-pre-activated T cell stimulationwith FK506 or CsA, the levels of IgM and IgG in the culture supernatant were reduced at 0.3 and 1.0 ng/mL (0.37 and 1.24 nM) of FK506 or 50 and 100 ng/mL (41 and 83nM) of CsA (Heidt et al, 2009).
- After 4-day culture of SKW6.4 cells (IL-6-dependent IgM-secreting human B-cell line) and anti-CD3/CD28 stimulated PBMC culture supernatant with FK506 or CsA, the level of IgM in the culture supernatant was reduced at the concentrations of 0.01 to 100 ng/mL (0.01 to 124 nM) of FK506 or 0.1 to 1000 ng/mL (0.08 to 832 nM) of CsA (Sakuma et al, 2001).
- Rats were treated with FK506 for over four weeks and immunized with keyhole limpet hemocyanine (KLH), after which serum concentration of anti-KLH IgM and IgG reduced at the dose levels of 3 mg/kg/day (Ulrich et al. 2004).
- Mice were treated with FK506 or CsA for 4 days, and immunized with sheep red blood cells (SRBC), after which antigen-specific plaque-forming splenocytes reduced at the dose levels of 3.2, 10, 32 and 100 mg/kg of FK506 or 32 and 100 mg/kg of CsA (Kino et al. 1987b).
- 1,2:5,6-dibenzanthracene single adoministration suppressed production of IL-2 and total IgG antibody in mice at the dose levels of 3 and 30 mg/kg(Donna, C. et al. 2010).
- In male CD-1 mice, chronic psychosocial stress (types of social outcome occurred: residents becoming subordinates) for 21 days reduced IL-2 release in response to KLH and decrease in anti-KLH IgG(Alessandro, B. et al. 2003).
In vitro suppression of T-cell–derived cytokines and T-cell-dependent antibody production or antibody production after polyclonal T-cell stimulation showed similar dose responses to CNIs. Time gaps were found, however, between these two KEs, which showed earlier onset of cytokine production and delayed onset of antibody production.

Uncertainties and inconsistencies:
IL-2 affects multiple populations of immune cells expressing IL-2 receptors, while IL-4 mainly acts on B cells. Therefore, reduced production of both IL-2 and IL-4 might certainly induce suppression of TDAR; however, there remains some possibility of additional suppression of other immune functions.

Known modulating factors:
At present, no evidence is found.

Response-response relationship:
Cynomolgus monkeys treated wth CsA at 50 mg/kg BID showed suppression of IL-2 and IL-4 production and inhibition of SRBC-specific IgM and IgG in TDAR (Gaida K. 2015).
In the blocking of IL-4 receptor in mice by dupilumab (anti-IL-4/13R antibody) at 25 mg/kg of twice weekly subcutaneous administration for 4weeks, IgE production was suppressed to about 1/100 and antigen specific IgG1 production was suppressed to about 1/200 (Sanofi K.K. 2018).
In the inhibition of IL-4 production in mice by suplatast tosilate at 10, 20, 50 and 100 mg/kg of oral administration for 5 days, antigen specific IgE production was suppressed from about 1/10 to 1/100 (Taiho Pharmaceutical 2013). In human T cell culture by suplatast tosilate at the concentration of 10 μg/mL, antigen specific IgE production after 10 days was suppressed from 56 to 72% and IL-4 production after 3 days was suppressed from 58 to 76% (Taiho Pharmaceutical 2013).
As for IL-2 and antibody production, in vitro T-cell-induced polyclonal B cell activation to produce antibody was inhibited with anti-IL-2 and anti-IL-2R antibodies. That is, murine small resting B cells, cultured with irradiated hapten-specific TH1 clone, were induced to enter cell cycle at 2 days and to secret antibody at 5 days. An anti-IL-2 and anti-IL-2R antibodies completely inhibited this T-cell dependent antibody production (Owens T, 1991).
In the human T-B cell co-culture stimulated with anti-CD3 monoclonal antibody, CNIs of FK506 and CsA lowered the m-RNA levels of T-cell cytokines at 8h post-stimulation including IL-2 and IL-4 at 1.0ng/mL (1.24nM) FK506 or 100ng/mL (90.7nM) CsA and inhibited IgM and IgG productions after 9 days at 0.3 and 1.0ng/mL FK506 and 50 and 100ng/mL CsA (Heidt S. 2010).

Time scale:
In CsA-treatment for 24 days at 50 mg/kg BID, cynomolgus monkeys showed suppression of IL-2 and IL-4 production and inhibition of SRBC-specific IgM and IgG in TDAR (Gaida K. 2015).
In human T cell culture, suplatast tosilate inhibits IL-4 production after 3 days and antigen specific IgE production after 10 days (Taiho Pharmaceutical 2013).
In the human T-B cell co-culture, CNIs of FK506 and CsA lowered the m-RNA levels of IL-2 and IL-4 at 8h post-stimulation and inhibited IgM and IgG productions after 9 days (Heidt S. 2010).

Feedback loops:
At present, no evidence is found.

Taxonomic applicability:
In cynomolgus monkeys, the effects of CsA on production of IL-2 and IL-4, and antigen-specific IgM and IgG in TDAR were demonstrated (Gaida K. 2015).
Suppressed IgE and antigen specific IgG1 productions by the blocking of IL-4 receptor were reported in mice using dupilumab (anti-IL-4/13R antibody) (Sanofi K.K. 2018).
Suppressed antigen specific IgE production by the inhibition of IL-4 production was reported in mice using suplatast tosilate (Taiho Pharmaceutical 2013).
Suppressed antigen specific IgE and IL-4 productions by the inhibition of IL-4 production were reported in human cell culture using suplatast tosilate(Taiho Pharmaceutical 2013).
The effects of FK506 on serum concentration of anti-KLH antibodies IgM and IgG have been demonstrated in rats treated with FK506 for over four weeks and immunized with KLH (Ulrich et al. 2004). The effects of FK506 and CsA on antigen-specific plaque-forming splenocytes have been demonstrated in mice treated with FK506 or CsA for 4 days and immunized with SRBC (Kino et al. 1987b).
The effects of FK506 and CsA on the levels of IgM and IgG in the culture supernatant have been demonstrated in human cells (Heidt et al, 2009, Sakuma et al, 2001).
The effects of FK506 and CsA on production of IL-2 and IL-4 have been demonstrated using mice and human cells (Kino et al. 1987a, Dumont et al. 1998).
These facts suggest that there are no species differences between humans, monkeys and rodents in inhibitions of IL-2 and IL-4 production and TDAR induction.

References:
- Alberts, B., Johnson, A., Lewis, L., Raff, M., Roberts, K. and Walter, P. (2008). Molecular Biology of the Cell. 5th ed., Garland Science, New York. 1539-1601
- Sanofi K.K. (2018) Drug interview form Dupixent subcutaneous injection 300 mg syringe. 2nd edition.
- Taiho Pharmaceutical Co.,Ltd. (2013) Drug interview form IPD capsule 50 and 100. Revised 5th edition.
- Novartis Pharma K.K. (2016). Drug interview form Simulect i.v. injection 20 mg. 10th edition.
- Dumont, F.J., Staruch, M.J., Fischer, P., DaSilva, C. and Camacho, R. (1998). Inhibition of T cell activation by pharmacologic disruption of the MEK1/ERK MAP kinase or calcineurin signaling pathways results in differential modulation of cytokine production. Journal of immunology 160 (6): 2579-89.
- Heidt, S., Roelen, D. L., Eijsink, C., Eikmans, M., van Kooten, C., Claas, F. H. and Mulder, A. (2010). Calcineurin inhibitors affect B cell antibody responses indirectly by interfering with T cell help. Clinical and experimental immunology. 159(2): 199-207.
- Gaida K., Salimi-Moosavi H., Subramanian R., Almon V., Knize A., Zhang M., Lin F.F., Nguyen H.Q., Zhou L., Sullivan J.K., Wong M., McBride H.J. (2015). Inhibition of CRAC with a human anti-ORAI1 monoclonal antibody inhibits T-cell-derived cytokine production but fails to inhibit a T-cell-dependent antibody response in the cynomolgus monkey. J Immunotoxicol 12:164-173.
- Kino, T., Hatanaka, H., Miyata, S., Inamura, N., Nishiyama, M., Yajima, T., Goto, T., Okuhara, M., Kohsaka, M. and Aoki, H. (1987a). FK-506, a novel immunosuppressant isolated from a Streptomyces. II. Immunosuppressive effect of FK-506 in vitro. Journal of antibiotics. 40(9): 1256-1265.
- Kino, T., Hatanaka, H., Hashimoto, M., Nishiyama, M., Goto, T., Okuhara, M., Kohsaka, M., Aoki, H. and Imanaka, H. (1987b). FK-506, a novel immunosuppressant isolated from a Streptomyces. I. Fermentation, isolation, and physico-chemical and biological characteristics. Journal of antibiotics. 40(9): 1249-1255.
- Owens T.(1991). Requirement for noncognate interaction with T cells for the activation of B cell immunoglobulin secretion by IL-2. Cell Immunol 133:352-366.
- Sakuma, S., Kato, Y., Nishigaki, F., Magari, K., Miyata, S., Ohkubo, Y., and Goto, T. (2001b). Effects of FK506 and other immunosuppressive anti-rheumatic agents on T cell activation mediated IL-6 and IgM production in vitro. International Immunopharmacology 1(4): 749-57.
- Ulrich, P., Paul, G., Perentes, E., Mahl, A., and Roman D. (2004). Validation of immune function testing during a 4-week oral toxicity study with FK506. Toxicology Letters 149(1-3): 123-31.
- Alessandro B, Paola S, Alberto E. Paneraic, Tiziana P,Paola Palanzaa and Stefano P(2003). Chronic psychosocial stress-induced down-regulation of immunity depends upon individual factors Journal of Neuroimmunology 141: 58–64
- Donna C. S, Matthew J. S and Kimber L. W Jr. (2010) Systemic immunosuppression following a single pharyngeal aspiration of 1,2:5,6-dibenzanthracene in female B6C3F1 mice, Journal of Immunotoxicology, 7:3, 219-231